PHF11: innate immunity interactions
Curated in InnateDB. Organism: Homo sapiens.

- PHF11 physically associates with AGPAT2 (physical association). two hybrid array, PMID 21988832
- PHF11 physically associates with CSNK2B (physical association). two hybrid array, PMID 21988832
- PHF11 physically associates with IFNG promoter (physical association; IFNG DNA). chromatin immunoprecipitation assay, T cell, T-lymphocyte cell line, PMID 20421878
- PHF11 physically associates with LSM8 (NAA38) (physical association). two hybrid array, PMID 21988832
- PHF11 physically associates with MCPH1 (physical association). two hybrid array, PMID 21988832
- PHF11 physically associates with PIAS4 (physical association). two hybrid array, PMID 21988832
- PHF11 physically associates with RELA (physical association). anti tag coimmunoprecipitation, T cell, cytotoxic T-lymphocyte cell line, PMID 18405956